Opium
KEGG drug group DG00091

## Class
  Analgesic
  DG01984  Opioid analgesics

## Members
  D03444  Opium (USP); Opium, powdered (JP18); Diluted opium powder (JP18)  <JP>
  D06499  Opium tincture (JP18)  <JP>

## Comment
  ATC code: A07DA02 N02AA02
